Regulon: NarP regulon
Organism: Shewanella pealeana ATCC 700345
Source: RegPrecise 3
Regulator type: Transcription factor
Regulation mode: activator (repressor)
Size: 21 genes in 12 operons
Method: comparative genomics reconstruction; positions are relative to the first gene's start codon
Biological process: Nitrate and nitrite respiration
Effector: Nitrite; Nitrate
Regulator family: LuxR
Regulator locus tag: Spea_0829
Regulog: NarP - Shewanellaceae

Regulated operons:
- ompW. Site: TATCTCGAAGTGGGTA at -133 (score 3.9). Genes: ompW (Spea_2787): Outer membrane protein W precursor.
- Spea_3600. Site: TATCTCTTTAGTAGTA at -109 (score 4.6). Genes: Spea_3600: Predicted deca-heme c-type cytochrome.
- nnrS2-nrfA2. Site: TACTCATTAAGATATA at -155 (score 4.4). Genes: nnrS2 (Spea_1227): NnrS protein involved in response to NO; nrfA2 (Spea_1228): Nitrite reductase, cytochrome c(552).
- Sfri_3897-Sfri_3896. Site: TACCTCCAAAGTAATA at -158 (score 4.6). Genes: Sfri_3897 (Spea_3939): Flavocytochrome c, flavin subunit; Sfri_3896 (Spea_3938): Flavocytochrome c, heme submit.
- fccA. Site: TACCTCAAAGTGAGTA at -101 (score 4.5). Genes: fccA (Spea_0722): Fumarate reductase flavoprotein subunit (EC 1.3.99.1).
- napD-napA-napG-napH-napB. Site: TACCCCTTGTGAGGTA at -118 (score 4.9). Genes: napD (Spea_0624): Periplasmic nitrate reductase component NapD; napA (Spea_0623): Periplasmic nitrate reductase precursor (EC 1.7.99.4); napG (Spea_0622): Periplasmic nitrate reductase, ferredoxin-type protein NapG; napH (Spea_0621): Periplasmic nitrate reductase, polyferredoxin NapH; napB (Spea_0620): Nitrate reductase cytochrome c550-type subunit.
- Shew_2655. Sites: TACCTACTTGTAGGTA at -165 (score 4.5); TATCCCTAAATTAGTA at -151 (score 4.4). Genes: Shew_2655 (Spea_3233): Conserved hypothetical protein.
- nrfA. Site: TACCTCATAGGAGGTA at -101 (score 4.9). Genes: nrfA (Spea_0831): Nitrite reductase, cytochrome c(552) (EC 1.7.2.2).
- narQ-narP. Site: TACCTCCTATGAGGTA at -157 (score 5). Genes: narQ (Spea_0830): Nitrate/nitrite sensor protein NarQ (EC 2.7.3.-); narP (Spea_0829): Nitrate/nitrite response regulator protein NarP, LuxR family.
- mtrC-mtrA-mtrB. Site: TACCTCTTTAGAAATA at -195 (score 5.2). Genes: mtrC (Spea_2698): Surface localized decaheme cytochrome c lipoprotein, MtrC; mtrA (Spea_2699): Periplasmic decaheme cytochrome c, MtrA; mtrB (Spea_2700): Outer membrane protein, MtrB.
- omp35. Site: CACCTCTTTATAGATA at -260 (score 4.6). Genes: omp35 (Spea_0589): Outer membrane porin, predicted.
- omcA. Site: TACCCCTAAAGAAATA at -184 (score 5.1). Genes: omcA (Spea_2697): Surface localized decaheme cytochrome c lipoprotein, OmcA.
